L-lysine biosynthesis via DAP pathway in Aliivibrio salmonicida (strain LFI1238) (Vibrio salmonicida (strain LFI1238))

Class: Amino-acid biosynthesis

Sub-pathway: (S)-tetrahydrodipicolinate from L-aspartate
Step 3 of 4: 4-hydroxy-tetrahydrodipicolinate synthase, gene dapA (VSAL_I2379), UniProt B6EJT2, EC 4.3.3.7
  L-aspartate 4-semialdehyde + pyruvate = (2S,4S)-4-hydroxy-2,3,4,5-tetrahydrodipicolinate + H2O + H(+) [RHEA:34171]
  Location: Cytoplasm
  Function: Catalyzes the condensation of (S)-aspartate-beta-semialdehyde [(S)-ASA] and pyruvate to 4-hydroxy-tetrahydrodipicolinate (HTPA).
  Evidence for the pathway: by sequence model
Step 4 of 4: 4-hydroxy-tetrahydrodipicolinate reductase, gene dapB (VSAL_I0584), UniProt B6ENC8, EC 1.17.1.8
  (S)-2,3,4,5-tetrahydrodipicolinate + NAD(+) + H2O = (2S,4S)-4-hydroxy-2,3,4,5-tetrahydrodipicolinate + NADH + H(+) [RHEA:35323]
  (S)-2,3,4,5-tetrahydrodipicolinate + NADP(+) + H2O = (2S,4S)-4-hydroxy-2,3,4,5-tetrahydrodipicolinate + NADPH + H(+) [RHEA:35331]
  Location: Cytoplasm
  Evidence for the pathway: by sequence model

Sub-pathway: LL-2,6-diaminopimelate from (S)-tetrahydrodipicolinate (succinylase route)
Step 3 of 3: Succinyl-diaminopimelate desuccinylase, gene dapE (VSAL_I2375), UniProt B6EJS8, EC 3.5.1.18
  N-succinyl-(2S,6S)-2,6-diaminopimelate + H2O = (2S,6S)-2,6-diaminopimelate + succinate [RHEA:22608]
  Cofactors: Zn(2+), Co(2+)
  Evidence for the pathway: by sequence model

Sub-pathway: DL-2,6-diaminopimelate from LL-2,6-diaminopimelate
Step 1 of 1: Diaminopimelate epimerase, gene dapF (VSAL_I0126), UniProt B6EP85, EC 5.1.1.7
  (2S,6S)-2,6-diaminopimelate = meso-2,6-diaminopimelate [RHEA:15393]
  Location: Cytoplasm
  Function: Catalyzes the stereoinversion of LL-2,6-diaminopimelate (L,L-DAP) to meso-diaminopimelate (meso-DAP), a precursor of L-lysine and an essential component of the bacterial peptidoglycan.
  Evidence for the pathway: by sequence model
